# Pcdhga10
Organism: Mus musculus

Receptors in cell-cell communication lists:
1. Pcdhga10: listed by CellChatDB v2, ConnectomeDB2025; PCDH signalling; cell-cell contact; PMID 35253643, 32694982, 20679223, 25171406